A compound

## Properties
* Formula: C6H13O9P
* Exact mass: 260.0297
* Mol weight: 260.14

## Reactions
* D-Ribulose 5-phosphate + Formaldehyde <=> this compound (R05338, EC 4.1.2.43)
* this compound <=> D-Fructose 6-phosphate (R05339, EC 5.3.1.27)
* this compound <=> beta-D-Fructose 6-phosphate (R09780, EC 5.3.1.27)

## Pathways
* Pentose phosphate pathway (map00030)
* Methane metabolism (map00680)
* Metabolic pathways (map01100)
* Microbial metabolism in diverse environments (map01120)
* Carbon metabolism (map01200)
* Biosynthesis of amino acids (map01230)

## Modules
* Formaldehyde assimilation, ribulose monophosphate pathway (M00345)
* Pentose phosphate pathway, archaea, fructose-6P => ribose-5P (M00580)

This compound is D-arabino-Hex-3-ulose 6-phosphate.
KEGG compound C06019
Also called: D-arabino-3-Hexulose 6-phosphate; D-arabino-6-Phospho-hex-3-ulose

## Cross-references
* PubChem: 8291
* ChEBI: 27973
* J-GLOBAL: J2.760.897C
